MNXR168211: 21S rRNA (uridine(2791)-2'-O)-methyltransferase

Reaction: uridine(2791) in 21S rRNA + S-adenosyl-L-methionine = 2'-O-methyluridine(2791) in 21S rRNA + S-adenosyl-L-homocysteine
Not balanced or not checked.
Compounds:
- uridine(2791) in 21S rRNA (MNXM1089966; rheaG:10204)
- S-adenosyl-L-methionine (MNXM1363767; chebi:59789), C15H23N6O5S, charge 1, SMILES C[S+](CC[C@H]([NH3+])C(=O)[O-])C[C@H]1O[C@@H](N2C=NC3=C2N=CN=C3N)[C@H](O)[C@@H]1O
- 2'-O-methyluridine(2791) in 21S rRNA (MNXM1089967; rheaG:10205)
- S-adenosyl-L-homocysteine (MNXM1102167; chebi:57856), C14H20N6O5S, charge 0, SMILES NC1=NC=NC2=C1N=CN2[C@@H]1O[C@H](CSCC[C@H]([NH3+])C(=O)[O-])[C@@H](O)[C@H]1O
EC numbers: 2.1.1.168 (21S rRNA (uridine(2791)-2'-O)-methyltransferase)

The same reaction in each source database:
- Rhea 42728: uridine(2791) in 21S rRNA + S-adenosyl-L-methionine = 2'-O-methyluridine(2791) in 21S rRNA + S-adenosyl-L-homocysteine + H(+)
